A human disease entry

## Genes
  AVPR2 (arginine vasopressin receptor 2)

## Pathways
  Vasopressin-regulated water reabsorption (hsa04962)
  Neuroactive ligand-receptor interaction (hsa04080)
  Phospholipase D signaling pathway (hsa04072)

Name of this disease: Syndrome of inappropriate antidiuretic hormone secretion
KEGG disease H01682
Category: Endocrine and metabolic disease

The syndrome of inappropriate antidiuretic hormone secretion (SIADH) is an endocrine disease, characterized by inappropriately concentrated urine, dilutional hyponatremia, and subsequent manifestations of various central nervous system (CNS) symptoms. Though usually transient, SIADH may be chronic. It is often associated with drug use or a lesion in the central nervous system or lung. SIADH is divided into two categories. One is the ectopic ADH syndrome induced by abnormally secreted arginine vasopressin (ADH/AVP) from cancer cells. Another is the morbidity caused by inappropriately secreted ADH from the pituitary gland. In both situations of SIADH, ADH binds to vasopressin V2 receptors (V2Rs) in renal tubules and thereby increasing water reabsorption. SIADH is difficult to distinguish from cerebral salt wasting syndrome (CSWS), another cause of hyponatremia characterized by renal loss of sodium and decreases in extracellular fluid volume during intracranial disorders. SIADH occurs in the setting of euvolemia, without evidence of renal disease or thyroxine or cortisol deficiency. Treatment options for SIADH include fluid restriction, demeclocycline, urea, frusemide and saline infusion, all of which have their limitations. The introduction of the vasopressin-2 receptor antagonists has allowed clinicians to specifically target the underlying pathophysiology of SIADH.

## Parent group
  Disorders of antidiuretic hormone (ADH) secretion

## Subgroups
  Nephrogenic syndrome of inappropriate antidiuresis (NSIAD)

## Classification
  Human diseases in ICD-11 classification > 05 Endocrine, nutritional or metabolic diseases > Endocrine diseases > Disorders of the pituitary hormone system > 5A60  Hyperfunction of pituitary gland

## Comment
  Nephrogenic syndrome of inappropriate antidiuresis (NSIAD) is characterized by a clinical picture similar to SIADH, but is associated with undetectable levels of AVP.

## Cross-references
  ICD-11: 5A60.2
  MeSH: D007177
  OMIM: 300539

## References
  Sherlock M and Thompson CJ. The syndrome of inappropriate antidiuretic hormone: current and future management options. Eur J Endocrinol 162 Suppl 1:S13-8 (2010) doi:10.1530/EJE-09-1057
  Yamaguchi K et al. Clinical implication of the antidiuretic hormone (ADH) receptor antagonist mozavaptan hydrochloride in patients with ectopic ADH syndrome. Jpn J Clin Oncol 41:148-52 (2011) doi:10.1093/jjco/hyq170
  Feldman BJ et al. Nephrogenic syndrome of inappropriate antidiuresis. N Engl J Med 352:1884-90 (2005) doi:10.1056/NEJMoa042743
